RAP1GAP2 (Homo sapiens): relations recorded in Comparative Toxicogenomics Database
This database curates links between chemicals and genes. Its gene-to-gene pairs are inferred by rule, often only because both genes are linked to the same chemical, so the cited papers may not show a direct effect.

RAP1GAP2 has its expression controlled by NOG [PMID 27188386]; PPARA [PMID 19710929]; TGFB1 [PMID 30165855].
RAP1GAP2 has its state changed by CXCL8 [PMID 25435355, 28238931]; HSPA1A [PMID 25435355, 31730894].
RAP1GAP2 is affected by 17beta-estradiol [PMID 30165855]; 2-methylcholine [PMID 21179406]; Aflatoxin B2 alpha [PMID 30157460]; Arsenic [PMID 25304211, 32525701]; FR900359 [PMID 37730182]; aflatoxin B1 [PMID 30157460]; benzo[a]pyrene [PMID 25435355, 27901495, 30157460]; benzo[a]pyrene diol epoxide I [PMID 19150397]; benzo[e]pyrene [PMID 30157460]; bis(2-ethylhexyl) phthalate [PMID 31163220]; bisphenol A [PMID 29097150, 29275510, 31601247, 34585602, 34947998, 36232920]; butan-1-ol [PMID 29432896]; butanal [PMID 26079696]; caffeine [PMID 35688186]; calcitriol [PMID 26485663]; cisplatin [PMID 27392435, 27594783]; coumarin [PMID 35688186]; cyclosporin A [PMID 25562108]; dicrotophos [PMID 28302478]; dioxygen [PMID 26516004]; dorsomorphin [PMID 27188386]; doxorubicin [PMID 29803840]; entinostat [PMID 26272509, 27188386]; methapyrilene [PMID 30157460]; ozone [PMID 35430440].
RAP1GAP2 is affected by paracetamol [PMID 29067470, 33387578]; pirinixic acid [PMID 19710929]; silicon dioxide [PMID 25895662]; sunitinib [PMID 31533062]; temozolomide [PMID 31758290]; tris(2-butoxyethyl) phosphate [PMID 29024780]; vorinostat [PMID 27188386].